# (Fuc)1 (GalNAc)2 (GlcNAc)4 (Man)3
KEGG glycan G12048

[Properties]
Mass: 1869.8
Composition: (Fuc)1 (GalNAc)2 (GlcNAc)4 (Man)3

[Cross-references]
CCSD
GlyTouCan: G28593TO
JCGGDB: JCGG-STR015812
